Automatic matches of the figure's words to Homo sapiens gene names (unchecked): 100187907, TET1, MT-CO1

Caption: Treatment with angiogenesis inhibitors (VEGF antibodies (Abs), VEGFR Ab, VEGF trap, or TKIs), as well as elevated levels of sFlt-1 (a soluble VEGFR) in preeclampsia all lead to disturbed VEGF signaling, thereby increasing ET-1. This causes hypertension and renal injury via endothelin type A (ETA) receptor stimulation. Such stimulation is accompanied by reactive oxygen species (ROS) formation and COX type 1 and type 2 (COX-1/COX-2)-mediated PGI2 production. Normally, binding of PGI2 to its prostacyclin (IP) receptor results in beneficial vascular and renal effects, and thus initially this may be protective. Yet, in case of excessive PGI2 production, PGI2 can additionally stimulate other prostanoid receptors such as the thromboxane (TP) receptor, the main signaling receptor for TXA2, acting as an endothelium-derived contracting factor (EDCF). This could contribute to angiogenesis inhibitor-induced hypertension and nephrotoxicity. The present study has found that low-dose aspirin (resulting in selective COX-1 inhibition and TXA2 suppression) ameliorates TKI-induced hypertension, while high-dose aspirin (additionally resulting in COX-2 inhibition and PGI2 suppression) prevents renal injury.
Paper: Differential effects of cyclo-oxygenase 1 and 2 inhibition on angiogenesis inhibitor-induced hypertension and kidney damage. Katrina M. Mirabito Colafella, et al. Clin Sci (Lond). 2022 May;136(9):675-694. PMC9093150, F10
Pathway figure: Working hypothesis of the role of the prostanoid pathway in angiogenesis inhibitor-induced hypertension and renal injury
